EC 3.4.22.49: separase

Other names: separin
Class: Hydrolases (EC 3.-.-.-) > Acting on peptide bonds (peptidases) (EC 3.4.-.-) > Cysteine endopeptidases (EC 3.4.22.-)
Reaction catalysed:
- All bonds known to be hydrolyzed by this endopeptidase have arginine in P1 and an acidic residue in P4. P6 is often occupied by an acidic residue or by a hydroxy-amino-acid residue, the phosphorylation of which enhances cleavage
Comments:
- In both Saccharomyces cerevisiae and human cells, cleavage of the cohesin subunit Scc1 by separase is required for sister chromatid separation in mitosis.
- S.cerevisiae separase is also known to cleave the Rec8 subunit of a meiotic cohesin complex and the kinetochore protein Slk19.
- Belongs to peptidase family C50.

Swiss-Prot proteins (7 in 7 organisms):
- Arabidopsis thaliana (Mouse-ear cress): ESP1 (Q5IBC5)
- Aspergillus nidulans (strain FGSC A4 / ATCC 38163 / CBS 112.46 / NRRL 194 / M139) (Emericella nidulans): bimB (P33144)
- Caenorhabditis elegans: sep-1 (G5ED39)
- Homo sapiens (Human): ESPL1 (Q14674)
- Mus musculus (Mouse): Espl1 (P60330)
- Saccharomyces cerevisiae (strain ATCC 204508 / S288c) (Baker's yeast): ESP1 (Q03018)
- Schizosaccharomyces pombe (strain 972 / ATCC 24843) (Fission yeast): cut1 (P18296)
